Heme O biosynthesis in Staphylococcus aureus (strain N315)

Class: Porphyrin-containing compound metabolism

Sub-pathway: heme O from protoheme
Step 1 of 1: Protoheme IX farnesyltransferase, gene ctaB (SA0965), UniProt Q7A664, EC 2.5.1.141
  heme b + (2E,6E)-farnesyl diphosphate + H2O = Fe(II)-heme o + diphosphate [RHEA:28070]
  Location: Cell membrane; Multi-pass membrane protein
  Evidence for the pathway: by sequence model
